Pathway figure: Interaction among differentially modulated genes in the cell cycle biochemical pathway, using KEGG, after hgf-FNDF-LC50 and SCFA-LC50 treatments
Paper: The fermented non-digestible fraction of common bean (Phaseolus vulgaris L.) triggers cell cycle arrest and apoptosis in human colon adenocarcinoma cells. R. K. Cruz-Bravo, et al. Genes Nutr. 2014 Jan;9(1):359. PMC3896626, Fig. 1
Text mining of the figure suggests these Homo sapiens genes: SMC3, RAD21, E2F4, SMAD4, MDM2, SKP2, BUB3, BUB1, PCNA, CDK2, CDK7, CDC6, CDC45, MYT1, CDC7, DBF4, ORC1, ORC3, ORC2, ORC4
